Organism: Saccharomyces cerevisiae S288C
Source: Saccharomyces Genome Database

Targets (1):
- SPT6 (YGR116W), chromatin-remodeling histone chaperone SPT6: co-immunoprecipitation

Regulator: CKA2
Regulator gene: YOR061W, casein kinase 2 catalytic subunit CKA2
